MNXR206747: reaction in the MetaNetX namespace

Reaction: 5 H(+) (MNXM1) + 20-CoA-20-oxo-leukotriene B4 (MNXM734695) + O2 (MNXM735438) = H2O2 (MNXM732620) + 18E-20-oxo-20-CoA-LTB4 (MNXM734421)
Mass and charge balanced.

The same reaction in each source database:
- VMH RE3561M: O2 + 20-CoA-20-oxo-leukotriene B4 => Hydrogen peroxide + 18E-20-oxo-20-CoA-LTB4
- VMH RE3561X: O2 + 20-CoA-20-oxo-leukotriene B4 => Hydrogen peroxide + 18E-20-oxo-20-CoA-LTB4
